wighteone and luteone biosynthesis (MetaCyc pathway; reactions matched in BKMS-react)

1. dimethylallyl diphosphate + genistein = diphosphate + wighteone
   enzyme:  (EC 2.5.1); 7-dimethylallyltryptophan synthase (EC 2.5.1.80)
   note: natural substrates
   ids: MetaCyc RXN-7143; BRENDA BS423387
2. genistein + reduced [NADPH-hemoprotein reductase] + dioxygen = 2'-hydroxygenistein + oxidized [NADPH-hemoprotein reductase] + H2O
   enzyme: isoflavone 2'-hydroxylase (EC 1.14.14.90)
   note: natural substrates, generic, protein
   ids: MetaCyc RXN-7141
3. genistein + prenyl diphosphate = isowighteone + diphosphate
   enzyme:  (EC 2.5.1)
   note: natural substrates
   ids: MetaCyc RXN-7780
4. genistein + prenyl diphosphate = lupiwighteone + diphosphate
   enzyme:  (EC 2.5.1)
   note: natural substrates
   ids: MetaCyc RXN-7781
5. 2'-hydroxygenistein + prenyl diphosphate = luteone + diphosphate
   enzyme:  (EC 2.5.1)
   note: natural substrates
   ids: MetaCyc RXN-7142
6. 2'-hydroxygenistein + prenyl diphosphate = phaseoluteone + diphosphate
   enzyme:  (EC 2.5.1)
   note: natural substrates
   ids: MetaCyc RXN-7779
Gene names in square brackets are Swiss-Prot proteins with that EC number.